Organism: Staphylococcus aureus (strain JH1)

Member: S-adenosylmethionine:tRNA ribosyltransferase-isomerase, gene queA (SaurJH1_1730), UniProt A6U2A8, EC 2.4.99.17
  7-aminomethyl-7-carbaguanosine(34) in tRNA + S-adenosyl-L-methionine = epoxyqueuosine(34) in tRNA + adenine + L-methionine + 2 H(+) [RHEA:32155]
  Location: Cytoplasm
  Evidence for the pathway: by sequence model
Member: NADPH-dependent 7-cyano-7-deazaguanine reductase, gene queF (SaurJH1_0769), UniProt A6TZK7, EC 1.7.1.13
  7-aminomethyl-7-carbaguanine + 2 NADP(+) = 7-cyano-7-carbaguanine + 2 NADPH + 3 H(+) [RHEA:13409]
  Location: Cytoplasm
  Function: Catalyzes the NADPH-dependent reduction of 7-cyano-7-deazaguanine (preQ0) to 7-aminomethyl-7-deazaguanine (preQ1).
  Evidence for the pathway: by sequence model
Member: Queuine tRNA-ribosyltransferase, gene tgt (SaurJH1_1729), UniProt A6U2A7, EC 2.4.2.29
  7-aminomethyl-7-carbaguanine + guanosine(34) in tRNA = 7-aminomethyl-7-carbaguanosine(34) in tRNA + guanine [RHEA:24104]
  Cofactors: Zn(2+)
  Evidence for the pathway: by sequence model

Pathway: tRNA-queuosine biosynthesis (trna modification) in Staphylococcus aureus (strain JH1).
